MNXR204453: reaction in the MetaNetX namespace

Reaction: Core 2 (MNXM1563934) [side 1] = Core 2 (MNXM1563934) [side 2]
Mass and charge balanced. Transport between compartments.

The same reaction in each source database:
- VMH CORE2tex: Core 2 [extracellular] => Core 2 [periplasm]
